LHX3 (LIM homeobox 3)
Homo sapiens, CollecTRI

Content: signed transcription factor to target gene interactions collected from curated and text-mined resources

Activated targets (4):
- CGA (glycoprotein hormones, alpha polypeptide): ExTRI, NTNU curated, SIGNOR; PMID 10931853, 19444006
- FSHB (follicle stimulating hormone subunit beta): ExTRI, SIGNOR, TRRUST; PMID 15271874, 23766128
- HESX1 (HESX homeobox 1): ExTRI, Pavlidis2021; PMID 16527264
- VSX2 (visual system homeobox 2): GOA; PMID 18539116

Targets with no sign in the literature, counted as activated by default (10):
- FOXL2 (forkhead box L2): ExTRI; PMID 16840539
- LHB (luteinizing hormone subunit beta): ExTRI; PMID 15271874
- PITX1 (paired like homeodomain 1): ExTRI; PMID 22194342
- GLB1 (galactosidase beta 1): ExTRI; PMID 17311285
- INHBA (inhibin subunit beta A): ExTRI; PMID 15271874
- ESR1 (estrogen receptor 1): ExTRI; PMID 10478837
- ANP32A (acidic nuclear phosphoprotein 32 family member A): ExTRI; PMID 23861948
- LHX3 (LIM homeobox 3): ExTRI; PMID 16909100
- GNRHR (gonadotropin releasing hormone receptor): ExTRI; PMID 16613990
- PRL (prolactin): ExTRI; PMID 9714537
